RHEA:52136: guanosine-5'-diphospho-5'-[DNA] diphosphatase

Enzyme classification: EC 3.6.1.70, guanosine-5'-diphospho-5'-[DNA] diphosphatase
Equation: a 5'-end guanosine-5'-diphospho-5'-(2'-deoxyribonucleoside)-DNA + H2O = a 5'-end 5'-phospho-2'-deoxyribonucleoside-DNA + GMP + 2 H(+)
Participants:
- a 5'-end guanosine-5'-diphospho-5'-(2'-deoxyribonucleoside)-DNA: GENERIC:13185; reactive part guanosine-5'-diphospho-5'-(2'-deoxyribonucleoside) residue (CHEBI:136418)
- H2O [water]: CHEBI:15377; formula H2O, charge 0; SMILES O
- a 5'-end 5'-phospho-2'-deoxyribonucleoside-DNA: GENERIC:13180; reactive part 5'-phosphate 2'-deoxynucleoside residue (CHEBI:136412)
- GMP [guanosine 5'-monophosphate(2−)]: CHEBI:58115; formula C10H12N5O8P, charge -2; SMILES Nc1nc2c(ncn2[C@@H]2O[C@H](COP(=O)([O-])[O-])[C@@H](O)[C@H]2O)c(=O)[nH]1
- 2 x H(+) [hydron]: CHEBI:15378; formula H, charge 1; SMILES [H+]
Reaction SMILES (left to right): *O[C@H]1C[C@H](*)O[C@@H]1COP(=O)([O-])OP(=O)([O-])OC[C@H]1O[C@@H](N2/C=N\C3=C2N=C(N)NC3=O)[C@H](O)[C@@H]1O.[H]O[H]>>*O[C@H]1C[C@H](*)O[C@@H]1COP(=O)([O-])[O-].NC1=NC2=C(N=CN2[C@@H]2O[C@H](COP(=O)([O-])[O-])[C@@H](O)[C@H]2O)C(=O)N1.[H+].[H+]
Status: approved, chemically balanced.
Cross-references: MetaCyc RXN-17915

Literature: PMID:26350128
